RHEA:19273: N-acetylneuraminate synthase

Enzyme classification: EC 2.5.1.56, N-acetylneuraminate synthase
Equation: N-acetyl-D-mannosamine + phosphoenolpyruvate + H2O = N-acetylneuraminate + phosphate
Left side:
- N-acetyl-D-mannosamine: CHEBI:63153; formula C8H15NO6, charge 0; SMILES CC(=O)N[C@@H]1C(O)O[C@H](CO)[C@@H](O)[C@@H]1O
- phosphoenolpyruvate [phosphonatoenolpyruvate]: CHEBI:58702; formula C3H2O6P, charge -3; SMILES C=C(OP(=O)([O-])[O-])C(=O)[O-]
- H2O [water]: CHEBI:15377; formula H2O, charge 0; SMILES O
Right side:
- N-acetylneuraminate: CHEBI:35418; formula C11H18NO9, charge -1; SMILES CC(=O)N[C@H]1[C@H]([C@H](O)[C@H](O)CO)OC(O)(C(=O)[O-])C[C@@H]1O
- phosphate [hydrogenphosphate]: CHEBI:43474; formula HO4P, charge -2; SMILES O=P([O-])([O-])O
Reaction SMILES (left to right): CC(=O)N[C@@H]1C(O)O[C@H](CO)[C@@H](O)[C@@H]1O.C=C(OP(=O)([O-])[O-])C(=O)[O-].[H]O[H]>>[H][C@@]1([C@H](O)[C@H](O)CO)OC(O)(C(=O)[O-])C[C@H](O)[C@H]1NC(C)=O.O=P([O-])([O-])O
Status: approved, chemically balanced.
Gene Ontology function: GO:0050462 N-acetylneuraminate synthase activity
Cross-references: MetaCyc N-ACETYLNEURAMINATE-SYNTHASE-RXN; KEGG R01804

Enzymes curated in Swiss-Prot (1 proteins, 1 organisms):
- Campylobacter jejuni subsp. jejuni serotype O:6 (strain 81116 / NCTC 11828): HS6.11, N-acetylneuraminate synthase (P0DY06; physiological direction left-to-right; experimental; PMID:38382015)

Literature: PMID:15516336, PMID:11886840, PMID:9254051, PMID:9438985
